Schematic diagram illustrating the mechanism of CBX7 in cervical cancer
CBX7 is involved in the progression of cervical cancer through the ITGβ3/TGFβ1/AKT pathway. Ping Tian, et al. Oncol Lett. 2024 Jan;27(1). PMC10664064, F5

Schematic diagram illustrating the mechanism of CBX7 in cervical cancer. In cervical cancer, downregulation of CBX7 may induce EMT, promote cell proliferation, migration and inhibit cell apoptosis through the ITGβ3/TGFβ1/AKT signaling pathway. CBX7, chromobox protein homolog 7; EMT, epithelial-mesenchymal transition; ITGβ3, integrin β3; TGFβ1, transforming growth factor β1; PI3K, phosphatidylinositol-3-kinase; p-, phosphorylated; VIM, vimentin; E-cad, E-cadherin

Candidate Homo sapiens genes, from OCR of the figure and alias matching: CBX7, AKT1, AKT2, AKT3, PIK3CA, PIK3CB, PIK3CD, PIK3CG, PIK3R3, PIK3R4, PIK3R5, PIK3R6, PIK3R1, PIK3R2, VIM, CDH1, ITK, SLC22A3
